flavin biosynthesis IV (mammalian) (MetaCyc pathway)

2 reactions in ModelSEED biochemistry, ordered through shared intermediates.

1. ATP + Riboflavin <=> ADP + FMN + H+
  ATP:riboflavin 5'-phosphotransferase, rxn00392; EC 2.7.1.26; dG'0 4.9 +/- 0.8 kcal/mol (eQuilibrator)
2. ATP + FMN + H+ <=> PPi + FAD
  ATP:FMN adenylyltransferase, rxn00122; EC 2.7.7.2

Classes: Flavin Biosynthesis; Vitamin Biosynthesis; Cofactor, Prosthetic Group, Electron Carrier, and Vitamin Biosynthesis

Contained in: flavin biosynthesis I (bacteria and plants); flavin biosynthesis III (fungi)